Curated chemical-gene interactions, Comparative Toxicogenomics Database
Organism: Drosophila melanogaster

The compound results in decreased expression of mRNA:
- Cat, Cyp18a1, Keap1, Prx2, Trxr1 (PMID 26117601)

The compound results in increased expression of mRNA:
- p38a, Sod1 (PMID 26117601)

The compound results in decreased activity of protein:
- Ace (PMID 26117601)

The compound results in increased activity of protein:
- Cat (PMID 26117601)

Effects on cell and tissue processes:
- the compound results in decreased glutathione transferase activity (PMID 26117601)
- the compound results in increased reactive nitrogen species metabolic process (PMID 26117601)
- the compound results in increased reactive oxygen species biosynthetic process (PMID 26117601)

Compound: 1,2-epoxy-4-vinylcyclohexane (MeSH C118009)
